Hepatocyte growth factor receptor signaling
Bos taurus pathway, WikiPathways WP1046
This pathway was inferred from Homo sapiens pathway WP313 with a 100.0% conversion rate.
Classified as: hepatocyte; Rho/Rac/Cdc42 mediated signaling pathway; scatter factor/hepatocyte growth factor signaling pathway

Signaling pathway of the Hepatocyte Growth Factor Receptor (Homo sapiens) also know as C-Met. The C-Met activation results in the stimulation of a variety of intracellular signalling pathways, which regulate several processes such as: motility, migration, proliferation and invasion.

Converted to human by GenMAPP.org

Steps of the pathway (the order is not curated; it follows the arrows of the diagram):
1. HGF binds C-MET (PMID 22128289)
2. PTPN11 -> HRAS
3. HRAS -> RAF1
4. RAF1 -> (MAP2K2, MAP2K1)
5. (MAP2K2, MAP2K1) -> (MAPK1, MAPK3)
6. (MAPK1, MAPK3) -> (FOS, JUN)
7. (MAPK1, MAPK3) -> ELK1
8. (FOS, JUN) -> Transcription of Cox2
9. Transcription of Cox2 -> Anoikis
10. ELK1 -> Trancription
11. Trancription -> Changes in Cytoskeleton and Cell mobility
12. PTK2 -> PIK3CA
13. PIK3CA -> STAT3 (dashed line)
14. PIK3CA -> AKT Pathway (inhibited by PTEN, GAB1)
15. STAT3 -> Trancription
16. AKT Pathway -> PAK1
17. PAK1 -| Anoikis
18. GAB1 -> CRK
19. GAB1 -> CRKL
20. CRK -> MAP4K1
21. MAP4K1 -> MAPK8
22. MAPK8 -> Transcription
23. Transcription -> Anoikis
24. CRKL -> MAP4K1
25. CRKL -> RAPGEF1
26. CRKL -> DOCK1
27. RAPGEF1 -> RAP1A
28. DOCK1 -> RAC1 pathway
29. (RAP1B, RAP1A) -> (MAPK1, MAPK3)
30. RAP1B -> CDC42 pathway
31. RHO pathway -> Changes in Cytoskeleton and Cell mobility

Also drawn, without a connecting line: SOS1; GRB2; PXN {P}; PTK2 {P}; PTK2B; SRC; RASA1 {P}

Gene products (34): FOS, PTPN11, ELK1, MAP4K1, PXN, MAPK1, PIK3CA, PAK1, GRB2, MAPK8, MET, PTK2B, JUN, SRC, RAP1B, CRKL, GAB1, HRAS, STAT3, CRK, PTEN, MAP2K2, RAF1, PTK2, RAPGEF1, RASA1, MAPK3, RAP1A, MAP2K1, ITGB1, DOCK1, HGF, ITGA1, SOS1

Diagram labels: Extracellular; AP-1; Cytoplasm
Notes on components:
- DOCK1: Interim Symbol: Dock1 predicted and Name: dedicator of cyto-kinesis 1 (predicted)
- SOS1: Son of sevenless homolog 1 (Drosophila) (predicted)
References:
- Organ SL et al. (2011) An overview of the c-MET signaling pathway. Ther Adv Med Oncol. PMID 22128289